Differentially expressed transcripts mapping to the canonical HIF-1A signaling pathway in shunt PAECs, as mapped by Ingenuity Pathway Analysis Canonical pathway analysis, p-value of
Mechanotransductive stabilization of HIF-1α is inhibited by mitochondrial antioxidant therapy in the setting of pulmonary overcirculation. Jason T. Boehme, et al. Sci Rep. 2025;15(NA). PMC12065877, F1

Differentially expressed transcripts mapping to the canonical HIF-1α signaling pathway in shunt PAECs, as mapped by Ingenuity Pathway Analysis Canonical pathway analysis, p-value of .0054 and z-score of + 3.657 indicating significant overexpression of this pathway in the shunt PAECs compared to controls. Orange = Predicted activation, Blue = Predicted inhibition, Pink = Increased measurement. N = 4 control and N = 3 shunt primary PAEC lines

Automatic matches of the figure's words to Homo sapiens gene names (unchecked): FOXP3, RPS6, EIF4E, HSP90AA1, HIF1A, NAA10, MDM2, TP53, CUL2, ELOB, VHL, RBX1, ELOC, RAN, RACK1, ARNT, APEX1, COPS5, JUN, NCOA1, MIR135A1, SERPINE1, CDKN1A, NOS2, ADM, TGFA, TF, EPO, IGF2
